cyclo(Trp-Asp-Pro-Val-Leu)
Oryctolagus cuniculus, Comparative Toxicogenomics Database, MeSH C072247

Cyclo(Trp-Asp-Pro-Val-Leu) affects the activity of protein:
- EDN1 (PMID 16612843)
